Organism: Homo sapiens
Category: Metabolite Pathway / Physiological

## Proteins
Protein kinase C alpha type (PRKCA, P17252); Myosin light chain kinase, smooth muscle (MYLK, Q15746); Histamine H1 receptor (HRH1, P35367); Voltage-dependent P/Q-type calcium channel subunit alpha-1A (CACNA1A, O00555); Voltage-dependent L-type calcium channel subunit beta-1 (CACNB1, Q02641); Voltage-dependent calcium channel subunit alpha-2/delta-2 (CACNA2D2, Q9NY47); Inositol 1,4,5-trisphosphate receptor type 1 (ITPR1, Q14643); Myosin light chain 3 (MYL3, P08590); Calmodulin-1 (CALM1, P0DP23); Phospholipase; Calmodulin; Kinase

## Genes in the diagram
GNAQ, PLCB1, PPP1CB

## Compounds and other labels in the diagram
Activation; Calcium; diacylglycerol; Histamine; Inositol 1,4,5-trisphosphate; Magnesium; Manganese; Phosphatidylinositol 4,5-bisphosphate; Protein

## Summary
Histamine activates the H1 histamine receptor on bronchiole smooth muscle myocytes. This normally activates the Gq signalling cascade which activates phospholipase C which catalyzes the production of Inositol 1,4,5-trisphosphate (IP3) and Diacylglycerol (DAG). Because of the inhibition, IP3 doesn't activate the release of calcium from the sarcoplasmic reticulum, and DAG doesn't activate the release of calcium into the cytosol of the endothelial cell. This causes a low concentration of calcium in the cytosol, and it, therefore, cannot bind to calmodulin.Calcium bound calmodulin is required for the activation of myosin light chain kinase. This prevents the phosphorylation of myosin light chain 3, causing an accumulation of myosin light chain 3. This causes muscle contraction, opening up the bronchioles in the lungs, making breathing more difficult as seen in allergies

## References
PMID 22035879, PMID 30844215, PMID 32491722, PMID 6385987, PMID 7925473, PMID 12508121, PMID 3417683, PMID 3357795, PMID 2789520, PMID 11118617, PMID 10760467, PMID 9628581, PMID 10198165, PMID 8575746, PMID 9160829, PMID 11176968, PMID 10049321, PMID 8898206, PMID 1385409, PMID 1309

Pathway: Histamine Muscle Contraction Pathway (SMP0127055)